RHEA:63688: a 1,2-diacyl-sn-glycero-3-phospho-(1D-myo-inositol-3-phosphate) + ATP = a 1,2-diacyl-sn-glycero-3-phospho-(1D-myo-inositol-3,4-bisphosphate) + ADP + H(+)

Left side:
- a 1,2-diacyl-sn-glycero-3-phospho-(1D-myo-inositol-3-phosphate) [1-phosphatidyl-1D-myo-inositol 3-phosphate(3−)]: CHEBI:58088; formula C11H15O16P2R2, charge -3; SMILES *C(=O)OC[C@H](COP(=O)([O-])O[C@@H]1[C@H](O)[C@H](OP(=O)([O-])[O-])[C@@H](O)[C@H](O)[C@H]1O)OC(*)=O
- ATP [ATP(4−)]: CHEBI:30616; formula C10H12N5O13P3, charge -4; SMILES Nc1ncnc2c1ncn2[C@@H]1O[C@H](COP(=O)([O-])OP(=O)([O-])OP(=O)([O-])[O-])[C@@H](O)[C@H]1O
Right side:
- a 1,2-diacyl-sn-glycero-3-phospho-(1D-myo-inositol-3,4-bisphosphate) [1-phosphatidyl-1D-myo-inositol 3,4-bisphosphate(5−)]: CHEBI:57658; formula C11H14O19P3R2, charge -5; SMILES *C(=O)OC[C@H](COP(=O)([O-])O[C@H]1[C@H](O)[C@@H](O)[C@H](OP(=O)([O-])[O-])[C@@H](OP(=O)([O-])[O-])[C@H]1O)OC(*)=O
- ADP [ADP(3−)]: CHEBI:456216; formula C10H12N5O10P2, charge -3; SMILES Nc1ncnc2c1ncn2[C@@H]1O[C@H](COP(=O)([O-])OP(=O)([O-])[O-])[C@@H](O)[C@H]1O
- H(+) [hydron]: CHEBI:15378; formula H, charge 1; SMILES [H+]
Reaction SMILES (left to right): *C(=O)OC[C@]([H])(COP(=O)([O-])O[C@@H]1[C@H](O)[C@H](OP(=O)([O-])[O-])[C@@H](O)[C@H](O)[C@H]1O)OC(*)=O.NC1=NC=NC2=C1N=CN2[C@@H]1O[C@H](COP(=O)([O-])OP(=O)([O-])OP(=O)([O-])[O-])[C@@H](O)[C@H]1O>>*C(=O)OC[C@]([H])(COP(=O)([O-])O[C@H]1[C@H](O)[C@@H](O)[C@H](OP(=O)([O-])[O-])[C@@H](OP(=O)([O-])[O-])[C@H]1O)OC(*)=O.NC1=NC=NC2=C1N=CN2[C@@H]1O[C@H](COP(=O)([O-])OP(=O)([O-])[O-])[C@@H](O)[C@H]1O.[H+]
Status: approved, chemically balanced.
Gene Ontology function: GO:0052811 1-phosphatidylinositol-3-phosphate 4-kinase activity
Cross-references: MetaCyc RXN-10957

Literature: PMID:9367159, PMID:9211928, PMID:9660759
